MNXR177904: RXN66-15.c

Reaction: NAD(P) (MNXM137) + 4alpha-hydroxymethyl-4beta-methyl-5alpha-cholest-8-en-3beta-ol (MNXM726095) + H2O (WATER) = NAD(P)H (MNXM162231) + 4,4-dimethyl-5alpha-cholest-8-en-3beta-ol (MNXM5534) + O2 (MNXM735438)
Not balanced or not checked.
Compounds:
- NAD(P) (MNXM137; metacycM:NAD-P-OR-NOP), C21H25N7O14P2*, charge -1, SMILES [*]O[C@@H]1[C@H](O)[C@@H](COP(=O)([O-])OP(=O)([O-])OC[C@H]2O[C@@H]([N+]3=CC=CC(C(N)=O)=C3)[C@H](O)[C@@H]2O)O[C@H]1N1C=NC2=C(N)N=CN=C21
- 4alpha-hydroxymethyl-4beta-methyl-5alpha-cholest-8-en-3beta-ol (MNXM726095; chebi:87045), C29H50O2, charge 0, SMILES CC(C)CCC[C@@H](C)[C@H]1CC[C@H]2C3=C(CC[C@]12C)[C@@]1(C)CC[C@H](O)[C@@](C)(CO)[C@@H]1CC3
- H2O (WATER; mnx:WATER), H2O, charge 0, SMILES [H]O[H]
- NAD(P)H (MNXM162231; metacycM:NADH-P-OR-NOP), C21H26N7O14P2*, charge -2, SMILES [*]O[C@@H]1[C@H](O)[C@@H](COP(=O)([O-])OP(=O)([O-])OC[C@H]2O[C@@H](N3C=CCC(C(N)=O)=C3)[C@H](O)[C@@H]2O)O[C@H]1N1C=NC2=C1N=CN=C2N
- 4,4-dimethyl-5alpha-cholest-8-en-3beta-ol (MNXM5534; chebi:87044), C29H50O, charge 0, SMILES CC(C)CCC[C@@H](C)[C@H]1CC[C@H]2C3=C(CC[C@]12C)[C@@]1(C)CC[C@H](O)C(C)(C)[C@@H]1CC3
- O2 (MNXM735438; chebi:15379), O2, charge 0, SMILES O=O
EC numbers: 1.14.13.72 (Transferred entry: 1.14.18.9)

The same reaction in each source database:
- ModelSEED rxn26797 (RXN66-15.c): O2 + H+ + 4,4-Dimethyl-5alpha-cholesta-8-en-3beta-ol + NADH-P-OR-NOP = H2O + 4alpha-hydroxymethyl-4beta-methyl-5alpha-cholesta-8-en-3beta-ol + NAD-P-OR-NOP
- ModelSEED rxn26800 (RXN66-15.e): O2 + H+ + 4,4-Dimethyl-5alpha-cholesta-8-en-3beta-ol + NADH-P-OR-NOP = H2O + 4alpha-hydroxymethyl-4beta-methyl-5alpha-cholesta-8-en-3beta-ol + NAD-P-OR-NOP
- ModelSEED rxn26803 (RXN66-15.r): O2 + H+ + 4,4-Dimethyl-5alpha-cholesta-8-en-3beta-ol + NADH-P-OR-NOP = H2O + 4alpha-hydroxymethyl-4beta-methyl-5alpha-cholesta-8-en-3beta-ol + NAD-P-OR-NOP
